Reaction: 12-methyl-tridecanoyl-ACP (MNXM1091605) + carboxyacetyl-[acyl-carrier protein] (MNXM731937) = 14-methyl-3-oxo-pentadecanoyl-ACP (MNXM1091619) + CO2 (MNXM13) + acyl carrier protein
Not balanced or not checked.
Compounds:
- 12-methyl-tridecanoyl-ACP (MNXM1091605; biggM:12mtACP)
- carboxyacetyl-[acyl-carrier protein] (MNXM731937; chebi:17330), C3H3O3S*, charge 0, SMILES [*]SC(=O)CC(=O)O
- 14-methyl-3-oxo-pentadecanoyl-ACP (MNXM1091619; biggM:14m3opACP)
- CO2 (MNXM13; chebi:16526), CO2, charge 0, SMILES O=C=O
- acyl carrier protein (named as in the source reaction)

The same reaction in each source database:
- BiGG: Acyl carrier protein + CO2 CO2 + 14-methyl-3-oxo-pentadecanoyl-ACP = H+ + Malonyl-[acyl-carrier protein] + 12-methyl-tridecanoyl-ACP

Names: 12-methyl-tridecanoyl-ACP malonyl-acyl-carrier-protein C-acyltransferase decarboxylating

Source identifiers: BiGG 12MTACPM
MetaNetX MNXR153781
